Pathway figure: Exercise-induced myokines mediate organ cross-talk and improve cardiometabolic health
Paper: Effects of Exercise to Improve Cardiovascular Health. Kelsey Pinckard, et al. Front Cardiovasc Med. 2019;6:69. PMC6557987, F2
Candidate Homo sapiens genes, from OCR of the figure and alias matching: AKT2, NOS3, PRKAB1, PRKAG2, PRKAG3, PRKAA2, AKT3, PRKAB2, PRKAG1, PRKAA1, NDNF, FSTL1, IL6, AKT1

Caption: Exercise-induced myokines mediate organ cross-talk and improve cardiometabolic health. (A) The myokine IL-6 inhibits TNF-α (), reducing inflammation and protecting against the formation of atherosclerosis (); stimulates GLP-1 secretion causing improved insulin secretion (); increases lipolysis and fatty acid oxidation in adipose tissue () and increases glucose uptake through the AMPK signaling pathway (, ). (B) Fstl1 decreases ischemic injury size through activation of the Akt/AMPK pathway (activating eNOS and enhancing revascularization) (, ) and early fibroblast stimulation (which aids in repair after ischemia-reperfusion) (). (C) Myonectin (MyoN) increases fatty acid uptake in adipocytes and hepatocytes (), and promotes protects against ischemic injury in the heart, possibly through Akt activation (). (D) NDNF improves survival after myocardial infarction (MI) by reducing apoptosis () through stimulation of the Akt/AMPK/eNOS pathway (enhancing revascularization) ().
